Autochthonous T cells to the rescue
Autochthonous T cells to the rescue. Jan Emmerich, et al. Oncoimmunology. 2012 Dec 1;1(9):1637-1639. PMC3525629

Figure 1. Most immune therapies of cancer increase the number of tumor specific CD8+ T cells by ex vivo amplification or stimulate the amplification of tumor specific CD8+ T cells in lymphoid organs through vaccine strategies (blue pathways). In contrast, treatment with pegylated interleukin-10 (IL-10) induces simultaneously the amplification of autochthonous tumor-specific CD8+ T cells and their cytotoxic activation within the tumor, in the absence of trafficking to and from lymphoid organ (red pathway). To achieve tumor rejection, IL-10 signals are required only within CD8+ T cells and not in other cells of the immune system.

Possible Homo sapiens genes, matched automatically to the figure's text: IL10, IL10RA, IFNE, CD8B, CD8A
